Pathway figure: Microglial Exosomes in Neurodegenerative Disease
Paper: Microglial Exosomes in Neurodegenerative Disease. Min Guo, et al. Front Mol Neurosci. 2021;14:630808. PMC8148341, F2
Possible Homo sapiens genes, matched automatically to the figure's text: MOS, PELI1, RAB35, YKT6
Possible Mus musculus genes, matched automatically to the figure's text: Mos, Peli1, Rab35, Ykt6

Caption: Exosome formation and release. Endocytic pathway: Early endosomes are vesicles that originate by endocytosis at the plasma membrane. The membrane of the endosome then bud inwardly into the lumen of the endosome and form multivesicular bodies (MVBs). Secretory MVBs (sMVBs) are the cellular source of exosomes. sMVBs then fuse with the plasma membrane, releasing exosomes into the extracellular space. Secretory pathway: In the process of endosome and MVBs formation, the Golgi complex fuses with the membrane of endosome or MVBs and thus leading to the mixed membrane constituents of exosomes, including proteins from the plasma membrane or Golgi complex. Degradative MVBs (dMVBs) subsequently fuse with the lysosome, leading to MVBs content degradation, thus lysosome dysfunction directly influences the exosome release. Inhibiting E3 ubiquitin ligase Peli-1 or mitochondria fission protein Drp-1 in activated microglia might help to improve lysosome function and restore autophagy flux, hence regulating exosomes release. Other key targets to regulate exosome release include sphingomyelinase-2 (SMNase) and P2X7 receptors. SMNase is the receptor of small molecular GW4869 and the activation of which inhibits exosome release. P2X7 receptors can bind with ATP and promote the exosome release.
